A biosynthetic gene cluster
Organism: Ralstonia solanacearum GMI1000 (NCBI taxon 267608)
Biosynthetic class: NRPS, Type I; PKS
Locus: AL646053.1, positions 777576-820777
Annotation: completeness unknown, quality questionable.

Genes, in cluster order
- RSp0638 (CAD17789.1): probable cyclic peptide transporter; abc transporter protein. predicted role: transport
- RSp0639 (CAD17790.1): probable zn-dependent hydrolase protein
- RSp0640 (CAD17791.1): probable decoration of polyketide or non ribosomal peptide protein. predicted role: biosynthetic, additional
- RSp0641 (CAD17792.1): probable non ribosomal peptide synthetase protein. predicted role: biosynthetic; domain order CAL_domain - PKS_PP - PKS_KS(Hybrid-KS) - PKS_AT - PP-binding - Aminotran_3 - Condensation_Starter - AMP-binding - PCP - Condensation_LCL - AMP-binding - PCP - Condensation_LCL - AMP-binding - PCP - Condensation_LCL - AMP-binding - PCP
- RSp0642 (CAD17793.1): probable non ribosomal peptide synthetase protein. predicted role: biosynthetic; domain order Condensation_Dual - AMP-binding - PCP - Condensation_LCL - AMP-binding - PCP - Condensation_Dual - AMP-binding - PCP - Condensation_LCL - AMP-binding - PCP - Condensation_LCL - AMP-binding - PCP - Thioesterase - Thioesterase

Assembly line
Modules named Unk have no recorded position, so they may be out of order or listed twice.
Module Unk01 on RSp0641 (NRPS type1): adenylation selecting threonine [Structure-based inference; Sequence-based prediction]. inactive
Module Unk02 on RSp0641 (NRPS type1): adenylation selecting tyrosine [Structure-based inference; Sequence-based prediction]. inactive
Module Unk03 on RSp0641 (NRPS type1): adenylation selecting serine [Structure-based inference; Sequence-based prediction]. inactive
Module Unk04 on RSp0641 (NRPS type1): adenylation selecting homoserine [ATP-PPi exchange assay; Structure-based inference]. inactive
Module Unk05 on RSp0642 (NRPS type1): adenylation selecting valine [Structure-based inference; Sequence-based prediction]. inactive
Module Unk06 on RSp0642 (NRPS type1): adenylation selecting serine [Structure-based inference; Sequence-based prediction]. inactive
Module Unk07 on RSp0642 (NRPS type1): adenylation selecting glycine [Structure-based inference; Sequence-based prediction]. inactive
Module Unk08 on RSp0642 (NRPS type1): adenylation selecting alanine [Structure-based inference; Sequence-based prediction]. inactive
Module Unk09 on RSp0642 (NRPS type1): adenylation selecting beta-alanine [Structure-based inference; Sequence-based prediction]. inactive

References: doi:10.1021/acs.orglett.7b02329, doi:10.1038/ismej.2016.32

This cluster makes ralsolamycin, ralsolamycin B (MIBiG BGC0001363).

Compounds
- ralsolamycin: C60H98N12O19, 1290.7071 Da; SMILES CCCCCCCCCCCCCCC[C@H](N)[C@H](O)C(N[C@H](C(N[C@@H]([C@H](C1=CC=C(O)C=C1)O)C(N[C@@H](CO)C(N[C@@H](CCO)C(NCC(N[C@H](C(N[C@H]2C(C)C)=O)CCOC(CCNC([C@@H](NC(CNC(C(NC2=O)=C)=O)=O)C)=O)=O)=O)=O)=O)=O)=O)[C@@H](C)O)=O; bioactivity: Cytotoxicity; structure evidence: MS/MS [doi:10.1021/acs.orglett.7b02329]; database ids pubchem:145740382
- ralsolamycin B: C61H100N12O19, 1304.7228 Da; SMILES CCCCCCCCCCCCCCC[C@@H]([C@@H](C(N[C@@H]([C@H](O)C)C(N[C@H](C(N[C@H](C(N[C@H](C(NCC(N[C@@H](CCOC(CCNC([C@H](C)NC(CNC(C(NC1=O)=C)=O)=O)=O)=O)C(N[C@H]1[C@H](C)CC)=O)=O)=O)CCO)=O)CO)=O)[C@@H](O)C2=CC=C(C=C2)O)=O)=O)O)N; structure evidence: Mass spectrometry [doi:10.1021/acs.orglett.7b02329]